Berzins2022 - Crypthecodinium cohnii medium scale model (BioModels MODEL2112300001): Inositol phosphate metabolism
Organism: Crypthecodinium cohnii
1 reaction.

1. Triose-phosphate isomerase, EC 5.3.1.1
   D-Glyceraldehyde 3-phosphate <-> Glycerone phosphate  (cytoplasm)
   Note: Included by getKEGGModelForOrganism (using HMMs)